EIF5A hypusination in Pyrobaculum aerophilum (strain ATCC 51768 / DSM 7523 / JCM 9630 / CIP 104966 / NBRC 100827 / IM2)

Class: Protein modification

Member: Probable deoxyhypusine synthase, gene dys (PAE3487), UniProt Q8ZT09, EC 2.5.1.46
  [eIF5A protein]-L-lysine + spermidine = [eIF5A protein]-deoxyhypusine + propane-1,3-diamine [RHEA:33299]
  Cofactors: NAD(+)
